CHD3: innate immunity interactions
Curated in InnateDB. Organism: Homo sapiens.

BCL11B physically interacts with CHD3 (physical interaction). coimmunoprecipitation, T cell, T-lymphocyte cell line, PMID 16091750
CHD3 physically interacts with MBD3L2 (physical interaction). gst pull down, kidney cell line, PMID 15701600
CHD3 physically interacts with MMP9 (physical interaction; MMP9 dna). chromatin immunoprecipitation assays, epithelial cell, connective tissue, PMID 12431981
MTA1 physically interacts with CHD3 (physical interaction). anti tag coimmunoprecipitation, epithelial cell, connective tissue, PMID 12431981
ZNF219 interacts with CHD3 (physical association). anti tag coimmunoprecipitation, epithelial cell, embryonic kidney cell line, PMID 26186194